Organism: Homo sapiens
Source: IntOGen, role

Members (83):
1. ACSL3, AFF4, AHCTF1, AKAP9, ARFGAP1, ARFGEF1, ARHGAP29, ARID4A, ATF1, ATR, BLM, CAPN7, CDC73, CDK4, CHD1L, CIITA, CNOT4, CNTNAP1, CRTC3, CUX1, CYTH4, EFTUD2, EPC1, EPHA4, ERBB2, FANCI, FBXO11, FCRL4, FGFR1, G3BP1, GOLGA5, HGF, IRF6, JMY, KLF4, LNPEP, MAGI2, MAP3K11, MAP4K1, MAT2A, MED24, MNDA, MYC, MYCN, MYD88, MYH9, NCF2, NSD2, NUTM1, PABPC1
2. PABPC3, PCSK5, PER1, PIK3C2B, PIK3CB, PIP5K1A, PRKCZ, PSMA6, PTCH1, RASGRP1, RGS3, RHOT1, SH2B3, SHMT1, SMO, SMURF2, SPOP, STK4, SVEP1, SYK, SYNCRIP, TAOK1, TENT5C, TNPO1, TNPO2, USP6, VIM, WASF3, WNK1, XPO1, XRN1, ZC3H11A, ZNF638

Category: No class